EIF5A2 (eukaryotic translation initiation factor 5A2)
Signalling relations curated in SPIKE. Organism: Homo sapiens.

- Interacts with: DHPS (IP) [PMID 16189514]